Novobiocin biosynthesis

ModelSEED model template for archaea, version 6. Each reaction is followed by the functional roles that bring it into a model.

DMAPP + p-hydroxyphenylpyruvate => PPi + H+ + 3-Dimethylallyl-4-hydroxyphenylpyruvate (rxn04578; conditional)
O2 + 3-Dimethylallyl-4-hydroxyphenylpyruvate => CO2 + 3-Dimethylallyl-4-hydroxymandelic acid (rxn04579; gapfilling)
O2 + 3-Dimethylallyl-4-hydroxymandelic acid => H2O + CO2 + 3-Dimethylallyl-4-hydroxybenzoate (rxn04580; gapfilling)
Novobiocic acid + dTDP-5-dimethyl-L-lyxose <=> dTDP + Desmethyldescarbamoylnovobiocin (rxn04586; conditional)
S-Adenosyl-L-methionine + Desmethyldescarbamoylnovobiocin <=> S-Adenosyl-homocysteine + H+ + Descarbamoylnovobiocin (rxn04587; conditional)
Carbamoylphosphate + Descarbamoylnovobiocin => Phosphate + Novobiocin (rxn04588; conditional)
Chlorobiocic acid + dTDP-5-dimethyl-L-lyxose <=> dTDP + Novclobiocin 105 (rxn04589; gapfilling)
S-Adenosyl-L-methionine + Novclobiocin 105 <=> S-Adenosyl-homocysteine + H+ + Novclobiocin 104 (rxn04590; gapfilling)
ATP + 3-Amino-4,7-dihydroxy-8-methylcoumarin + 3-Methylpyrrole-2,4-dicarboxylic acid => PPi + AMP + H+ + Coumeroic acid (rxn04592; gapfilling)
ATP + 3-Amino-4,7-dihydroxy-8-methylcoumarin + Coumeroic acid => PPi + AMP + H+ + Coumermic acid (rxn04593; gapfilling)
2 S-Adenosyl-L-methionine + Coumermic acid + 2 dTDP-5-dimethyl-L-lyxose <=> 2 S-Adenosyl-homocysteine + 2 H+ + 2 dTDP + Coumermycin D (rxn04584; gapfilling)